# Dyrk1b (dual-specificity tyrosine phosphorylation regulated kinase 1b)

Organism: Mus musculus
Source: PhosphoSitePlus kinase-substrate dataset
Notation: residue and position, then seven residues on each side, with modifiable residues in lower case

Substrates (3):
- Ccnd1 (cyclin D1): T286 EEAGLACtPtDVRDV (in vivo and in vitro); T288 AGLACtPtDVRDVDI (in vivo and in vitro)
- Cdkn1b (cyclin dependent kinase inhibitor 1B): S10 NVRVsNGsPsLERMD (in vivo and in vitro)
- Hdac5 (histone deacetylase 5): S270 KVAERRssPLLRRKD (in vitro, human kinase)
